EBV-affected signaling pathways associated with ferroptosis
The Emerging Role of Ferroptosis in EBV-Associated Cancer: Implications for Cancer Therapy. Shan He, et al. Biology (Basel). 2024 Jul;13(7). PMC11274159, F2

EBV-affected signaling pathways associated with ferroptosis. Oval shapes represent key node proteins of the signaling pathway related to ferroptosis regulated by EBV-encoded products. Squares represent EBV-encoded gene products. NRF2, nuclear factor erythroid 2-related factor-2; HIF-1/2α, hypoxia-inducible factor alpha-subunit protein 1/2; ATF3, activation transcription factor 3; AMPK, AMP-activated protein kinase; SCD1, stearoyl-CoA desaturase; SREBP1, sterol regulatory element-binding protein 1; SAT1, spermidine/spermine N1-acetyltransferase 1; BECN1, beclin 1; ELAVL1, ELAV-like RNA binding protein 1; CDKN1A, cyclin-dependent kinase inhibitor 1A; EBV-LMP1, EBV-encoded latent membrane protein 1; EBV-LMP2A, EBV latent membrane protein 2A; EBNA1, Epstein–Barr nuclear antigen 1; EBNA3C, Epstein–Barr nuclear antigen 3C; FANCD2, Fanconi anemia group D2 protein

Text mining of the figure suggests these Homo sapiens genes: SLC40A1, TP53, SLC7A11, SLC3A2, ATF3, FANCD2, NCOA4, GPX4, CDKN1A, DPP4, POR, SAT1, ELAVL1, BECN1
